Alprostadil
Eliomys quercinus, Comparative Toxicogenomics Database, MeSH D000527

Effects on cell and tissue processes:
- Alprostadil inhibits the reaction [ADA results in increased lipid catabolic process], in Adipocytes (PMID 7910434)
